Relations of Homo sapiens ABCC6 in Comparative Toxicogenomics Database, through Pathway Commons
This database curates links between chemicals and genes. Its gene-to-gene pairs are inferred by rule, often only because both genes are linked to the same chemical, so the cited papers may not show a direct effect.

ABCC6 has its expression controlled by RARA [PMID 17045963].
ABCC6 is affected by 17beta-estradiol [PMID 20106945]; 4,4'-sulfonyldiphenol [PMID 31601247]; 5-fluorouracil [PMID 15352031]; 9-cis-retinoic acid [PMID 17045963]; Docetaxel [PMID 19944135]; Heliotrine [PMID 26100227]; N-Nitrosopyrrolidine [PMID 32234424]; O-methyleugenol [PMID 32234424]; Rosiglitazone [PMID 25572481]; Senkirkine [PMID 26100227]; Verapamil [PMID 14667841]; Vincristine [PMID 19944135]; aflatoxin B1 [PMID 20106945, 22100608, 30157460]; all-trans-retinoic acid [PMID 17045963]; belinostat [PMID 27188386]; benzbromarone [PMID 11880368, 14667841]; benzo[a]pyrene [PMID 20106945, 21632981, 22316170, 26238291, 30157460, 32234424]; benzo[a]pyrene diol epoxide I [PMID 20382639]; bis(2-ethylhexyl) phthalate [PMID 31163220]; bisphenol A [PMID 30903817]; butanal [PMID 26079696]; copper(II) sulfate [PMID 19549813]; cyclosporin A [PMID 20106945, 25562108, 27989131]; diallyl disulfide [PMID 22397993]; diallyl trisulfide [PMID 22397993].
ABCC6 is affected by doxorubicin [PMID 29803840]; glutathione [PMID 15210835]; indometacin [PMID 11880368, 14667841]; methamphetamine [PMID 19564919, 25290377]; methylmercury chloride [PMID 28001369]; nickel atom [PMID 25583101]; paracetamol [PMID 21420995, 29067470]; phenobarbital [PMID 16260000, 16837569, 19482888, 35881160]; probenecid [PMID 11880368]; progesterone [PMID 18070364]; propanal [PMID 26079696]; pyrrolizidine alkaloid [PMID 26100227]; quercetin [PMID 21632981]; rifampicin [PMID 27199754]; senecionine [PMID 26100227]; silicon dioxide [PMID 25895662]; sodium arsenite [PMID 29301061]; sunitinib [PMID 31533062]; trichostatin A [PMID 24935251]; triclosan [PMID 30510588]; troglitazone [PMID 25572481]; urethane [PMID 28818685]; valproic acid [PMID 24935251, 29154799]; zidovudine [PMID 24292225].